iECs_1301: Cofactor and Prosthetic Group Biosynthesis (part 1 of 2)
Organism: Escherichia coli O157:H7 str. Sakai
228 reactions and 180 genes.

1. 4-amino-4-deoxychorismate synthase (ADCS), EC 2.6.1.85
   Chorismate + L-Glutamine → 4-amino-4-deoxychorismate + L-Glutamate  (cytosol)
   Genes: ECs4211 and ECs2521
   Rhea 11672, 11675; KEGG R01716; MetaNetX MNXR95440

2. 4-aminobenzoate synthase (ADCL), EC 4.1.3.38
   4-amino-4-deoxychorismate → 4-Aminobenzoate + H+ + Pyruvate  (cytosol)
   Genes: ECs1474
   Rhea 16201, 16203; KEGG R05553; MetaNetX MNXR95436

3. Dihydropteroate synthase (DHPS2), EC 2.5.1.15
   4-Aminobenzoate + 6-hydroxymethyl-dihydropterin pyrophosphate → Dihydropteroate + Diphosphate  (cytosol)
   Genes: ECs4056
   Rhea 19950, 19949; KEGG R03067; MetaNetX MNXR140085

4. Dihydrofolate synthase (DHFS), EC 6.3.2.12, 6.3.2.17
   ATP + Dihydropteroate + L-Glutamate → ADP + 7,8-Dihydrofolate + H+ + Phosphate  (cytosol)
   Genes: ECs3199
   Rhea 23585, 23587; KEGG R02237; MetaNetX MNXR140043

5. Dihydrofolate reductase (DHFR), EC 1.5.1.3
   7,8-Dihydrofolate + H+ + NADPH ⇌ NADP+ + 5,6,7,8-Tetrahydrofolate  (cytosol)
   Genes: ECs2312 or ECs0051
   Rhea 15010, 15009; KEGG R00939; MetaNetX MNXR97401

6. 1-deoxy-D-xylulose 5-phosphate synthase (DXPS), EC 2.2.1.7
   Glyceraldehyde 3-phosphate + H+ + Pyruvate → CO2 + 1-deoxy-D-xylulose 5-phosphate  (cytosol)
   Genes: ECs0474
   Rhea 12605, 12607; KEGG R05636; MetaNetX MNXR97831

7. 1-deoxy-D-xylulose reductoisomerase (DXPRIi), EC 1.1.1.267
   1-deoxy-D-xylulose 5-phosphate + H+ + NADPH → 2-C-methyl-D-erythritol 4-phosphate + NADP+  (cytosol)
   Genes: ECs0175
   Rhea 13720, 13717; KEGG R05688; MetaNetX MNXR97830

8. 2-C-methyl-D-erythritol 4-phosphate cytidylyltransferase (MEPCT), EC 2.7.7.60
   2-C-methyl-D-erythritol 4-phosphate + CTP + H+ → 4-(cytidine 5'-diphospho)-2-C-methyl-D-erythritol + Diphosphate  (cytosol)
   Genes: ECs3601
   Rhea 13430, 13429; KEGG R05633; MetaNetX MNXR96807

9. 4-(cytidine 5'-diphospho)-2-C-methyl-D-erythritol kinase (CDPMEK), EC 2.7.1.148
   4-(cytidine 5'-diphospho)-2-C-methyl-D-erythritol + ATP → 2-phospho-4-(cytidine 5'-diphospho)-2-C-methyl-D-erythritol + ADP + H+  (cytosol)
   Genes: ECs1713
   Rhea 18437, 18440; KEGG R05634; MetaNetX MNXR96558

10. 2-C-methyl-D-erythritol 2,4-cyclodiphosphate synthase (MECDPS), EC 4.6.1.12
   2-phospho-4-(cytidine 5'-diphospho)-2-C-methyl-D-erythritol → 2-C-methyl-D-erythritol 2,4-cyclodiphosphate + CMP  (cytosol)
   Genes: ECs3600
   Rhea 23864, 23867; KEGG R05637; MetaNetX MNXR101424

11. 2C-methyl-D-erythritol 2,4 cyclodiphosphate dehydratase (MECDPDH5)
   2-C-methyl-D-erythritol 2,4-cyclodiphosphate + 2 Flavodoxin reduced + H+ → 2 Flavodoxin semi oxidized + 1-hydroxy-2-methyl-2-(E)-butenyl 4-diphosphate + H2O  (cytosol)
   Genes: (ECs3767 and ECs3377) or (ECs0715 and ECs3377)
   MetaNetX MNXR101450

12. 1-hydroxy-2-methyl-2-(E)-butenyl 4-diphosphate reductase (dmpp) (DMPPS), EC 1.17.1.2
   1-hydroxy-2-methyl-2-(E)-butenyl 4-diphosphate + H+ + NADH → Dimethylallyl diphosphate + H2O + NAD+  (cytosol)
   Genes: ECs0032
   MetaNetX MNXR97524

13. Dimethylallyltranstransferase (DMATT), EC 2.5.1.1
   Dimethylallyl diphosphate + Isopentenyl diphosphate → Geranyl diphosphate + Diphosphate  (cytosol)
   Genes: ECs0475
   Rhea 22410, 22409; KEGG R01658; MetaNetX MNXR97512

14. Geranyltranstransferase (GRTT), EC 2.5.1.10
   Geranyl diphosphate + Isopentenyl diphosphate → Farnesyl diphosphate + Diphosphate  (cytosol)
   Genes: ECs0475
   Rhea 19361, 19364; KEGG R02003; MetaNetX MNXR99634

15. Heme O synthase (HEMEOS), EC 2.5.1.-
   Farnesyl diphosphate + H2O + Protoheme → Heme O + Diphosphate  (cytosol)
   Genes: ECs0482
   Rhea 28073, 28070; KEGG R07411; MetaNetX MNXR100596

16. Octaprenyl pyrophosphate synthase (OCTDPS), EC 2.5.1.90
   Farnesyl diphosphate + 5 Isopentenyl diphosphate → All-trans-Octaprenyl diphosphate + 5 Diphosphate  (cytosol)
   Genes: ECs4066
   Rhea 27801, 27799; KEGG R09248; MetaNetX MNXR102153

17. 1,4-dihydroxy-2-naphthoate octaprenyltransferase (DHNAOT4), EC 2.5.1.74
   1,4-Dihydroxy-2-naphthoate + H+ + All-trans-Octaprenyl diphosphate → 2-Demethylmenaquinol 8 + CO2 + Diphosphate  (cytosol)
   Genes: ECs4857
   Rhea 30101, 30100; MetaNetX MNXR97408

18. S-adenosylmethione:2-demthylmenaquinole methyltransferase (menaquinone 8) (AMMQLT8), EC 2.1.1.163
   2-Demethylmenaquinol 8 + S-Adenosyl-L-methionine → S-Adenosyl-L-homocysteine + H+ + Menaquinol 8  (cytosol)
   Genes: ECs4763
   Rhea 30064, 30063; MetaNetX MNXR95819

19. Hydroxybenzoate octaprenyltransferase (HBZOPT), EC 2.5.1.39
   4-Hydroxybenzoate + All-trans-Octaprenyl diphosphate → 3-Octaprenyl-4-hydroxybenzoate + Diphosphate  (cytosol)
   Genes: ECs5023
   Rhea 27783, 27785; KEGG R05615; MetaNetX MNXR100566

20. Octaprenyl-hydroxybenzoate decarboxylase (OPHBDC), EC 4.1.1.98
   3-Octaprenyl-4-hydroxybenzoate + H+ → 2-Octaprenylphenol + CO2  (cytosol)
   Genes: ECs4771 and ECs3195
   Rhea 27778, 27780; KEGG R04986; MetaNetX MNXR102201

21. 2-Octaprenylphenol hydroxylase (OPHHX)
   2-Octaprenylphenol + 0.5 O2 → 2-Octaprenyl-6-hydroxyphenol  (cytosol)
   Genes: ECs4765
   MetaNetX MNXR102203

22. 2-octaprenyl-6-hydroxyphenol methylase (OHPHM), EC 2.1.1.222
   2-Octaprenyl-6-hydroxyphenol + S-Adenosyl-L-methionine → 2-Octaprenyl-6-methoxyphenol + S-Adenosyl-L-homocysteine + H+  (cytosol)
   Genes: ECs3115
   Rhea 27772, 27773; KEGG R04988; MetaNetX MNXR102170

23. 2-octaprenyl-6-methoxyphenol hydroxylase (OMPHHX)
   2-Octaprenyl-6-methoxyphenol + 0.5 O2 → 2-Octaprenyl-6-methoxy-1,4-benzoquinol  (cytosol)
   Genes: ECs3778
   MetaNetX MNXR138671

24. 2-Octaprenyl-6-methoxy-benzoquinol methylase (OMBZLM), EC 2.1.1.201
   2-Octaprenyl-6-methoxy-1,4-benzoquinol + S-Adenosyl-L-methionine → 2-Octaprenyl-3-methyl-6-methoxy- 1,4-benzoquinol + S-Adenosyl-L-homocysteine + H+  (cytosol)
   Genes: ECs4763
   Rhea 27774, 27777; MetaNetX MNXR115030

25. 2-Octaprenyl-3-methyl-6-methoxy-1,4-benzoquinol hydroxylase (OMMBLHX)
   2-Octaprenyl-3-methyl-6-methoxy- 1,4-benzoquinol + 0.5 O2 → 2-Octaprenyl-3-methyl-5-hydroxy-6-methoxy-1,4-benzoquinol  (cytosol)
   Genes: ECs0700
   MetaNetX MNXR138669

26. 3-Dimethylubiquinonol 3-methyltransferase (DMQMT), EC 2.1.1.64
   2-Octaprenyl-3-methyl-5-hydroxy-6-methoxy-1,4-benzoquinol + S-Adenosyl-L-methionine → S-Adenosyl-L-homocysteine + H+ + Ubiquinol-8  (cytosol)
   Genes: ECs3115
   Rhea 28682, 28680; MetaNetX MNXR97527

27. 2-Octaprenyl-3-methyl-6-methoxy-1,4-benzoquinol hydroxylase (anaerobic) (OMMBLHX3)
   2-Octaprenyl-3-methyl-6-methoxy- 1,4-benzoquinol + 2 ATP + 3 H2O + NAD+ → 2-Octaprenyl-3-methyl-5-hydroxy-6-methoxy-1,4-benzoquinol + 2 ADP + 3 H+ + NADH + 2 Phosphate  (cytosol)
   MetaNetX MNXR138670

28. 2-octaprenyl-6-methoxyphenol hydroxylase (anaerobic) (OMPHHX3)
   2-Octaprenyl-6-methoxyphenol + 2 ATP + 3 H2O + NAD+ → 2-Octaprenyl-6-methoxy-1,4-benzoquinol + 2 ADP + 3 H+ + NADH + 2 Phosphate  (cytosol)
   MetaNetX MNXR138672

29. 2-Octaprenylphenol hydroxylase (anaerobic) (OPHHX3)
   2-Octaprenylphenol + 2 ATP + 3 H2O + NAD+ → 2-Octaprenyl-6-hydroxyphenol + 2 ADP + 3 H+ + NADH + 2 Phosphate  (cytosol)
   MetaNetX MNXR102204

30. Undecaprenyl diphosphate synthase (UDCPDPS), EC 2.5.1.31
   Farnesyl diphosphate + 8 Isopentenyl diphosphate → 8 Diphosphate + Undecaprenyl diphosphate  (cytosol)
   Genes: ECs0176
   MetaNetX MNXR105043

31. Isopentenyl-diphosphate D-isomerase (IPDDI), EC 5.3.3.2
   Isopentenyl diphosphate ⇌ Dimethylallyl diphosphate  (cytosol)
   Genes: ECs3761
   Rhea 23286, 23287; KEGG R01123; MetaNetX MNXR100796

32. 1-hydroxy-2-methyl-2-(E)-butenyl 4-diphosphate reductase (ipdp) (IPDPS), EC 1.17.1.2
   1-hydroxy-2-methyl-2-(E)-butenyl 4-diphosphate + H+ + NADH → H2O + Isopentenyl diphosphate + NAD+  (cytosol)
   Genes: ECs0032
   MetaNetX MNXR100874

33. 2C-methyl-D-erythritol 2,4 cyclodiphosphate dehydratase (MECDPDH2)
   2-C-methyl-D-erythritol 2,4-cyclodiphosphate + NADH → 1-hydroxy-2-methyl-2-(E)-butenyl 4-diphosphate + H2O + NAD+  (cytosol)
   Genes: ECs3377
   MetaNetX MNXR101448

34. Pyridoxine 5'-phosphate synthase (PDX5PS)
   1-deoxy-D-xylulose 5-phosphate + NAD+ + O-Phospho-4-hydroxy-L-threonine → CO2 + 2 H2O + H+ + NADH + Pyridoxine 5'-phosphate + Phosphate  (cytosol)
   Genes: ECs0057 and ECs3430
   MetaNetX MNXR102439

35. Pyridoxine 5'-phosphate oxidase (anaerboic (PDX5PO2)
   NAD+ + Pyridoxine 5'-phosphate → H+ + NADH + Pyridoxal 5'-phosphate  (cytosol)
   MetaNetX MNXR102437

36. D-alanine transaminase (ALATA_D2)
   D-Alanine + Pyridoxal 5'-phosphate → Pyridoxamine 5'-phosphate + Pyruvate  (cytosol)
   Genes: ECs3417 or ECs0956
   Rhea 28565, 28562; KEGG R01147; MetaNetX MNXR95697

37. Hypothetical enyme (HYPOE), EC 3.1.3.74
   H2O + Pyridoxamine 5'-phosphate → Phosphate + Pyridoxamine  (cytosol)
   Rhea 25135, 25138; KEGG R02494; MetaNetX MNXR100763

38. Pyridoxamine kinase (PYDAMK), EC 2.7.1.35
   ATP + Pyridoxamine → ADP + H+ + Pyridoxamine 5'-phosphate  (cytosol)
   Genes: ECs3290
   Rhea 25104, 25106; KEGG R02493; MetaNetX MNXR103357

39. Pyridoxamine 5'-phosphate oxidase (PYAM5PO), EC 1.4.3.5
   H2O + O2 + Pyridoxamine 5'-phosphate → Hydrogen peroxide + Ammonium + Pyridoxal 5'-phosphate  (cytosol)
   Genes: ECs2347
   Rhea 15818, 15819; KEGG R00277; MetaNetX MNXR103355

40. Alanine transaminase (ALATA_L2)
   L-Alanine + Pyridoxal 5'-phosphate → Pyridoxamine 5'-phosphate + Pyruvate  (cytosol)
   Genes: ECs0956 or ECs3417
   Rhea 30025, 30026; MetaNetX MNXR95699

41. Pyridoxal 5-phosphate phosphatase (PYDXPP), EC 3.1.3.74
   H2O + Pyridoxal 5'-phosphate → Phosphate + Pyridoxal  (cytosol)
   Genes: ECs0500 or ECs4756 or ECs0794
   Rhea 20536, 20535; KEGG R00173; MetaNetX MNXR103368

42. Pyridoxal kinase (PYDXK), EC 2.7.1.35
   ATP + Pyridoxal → ADP + H+ + Pyridoxal 5'-phosphate  (cytosol)
   Genes: ECs2345 or ECs3290
   Rhea 10225, 10227; KEGG R00174; MetaNetX MNXR103361

43. Pyridoxine 5'-phosphate oxidase (PDX5POi), EC 1.4.3.5
   O2 + Pyridoxine 5'-phosphate → Hydrogen peroxide + Pyridoxal 5'-phosphate  (cytosol)
   Genes: ECs2347
   Rhea 15151, 15149; KEGG R00278; MetaNetX MNXR102438

44. Pyridoxine 5-phosphate phosphatase (PDXPP), EC 3.1.3.74
   H2O + Pyridoxine 5'-phosphate → Phosphate + Pyridoxine  (cytosol)
   Genes: ECs0794
   Rhea 25114, 25113; KEGG R01911; MetaNetX MNXR102440

45. Pyridoxine kinase (PYDXNK), EC 2.7.1.35
   ATP + Pyridoxine → ADP + H+ + Pyridoxine 5'-phosphate  (cytosol)
   Genes: ECs3290
   Rhea 25111, 25110; KEGG R01909; MetaNetX MNXR103362

46. Thiazole phosphate synthesis (THZPSN3)
   ATP + Dehydroglycine + 1-deoxy-D-xylulose 5-phosphate + H+ + IscS with bound sulfur + NADPH → 4-Methyl-5-(2-phosphoethyl)-thiazole + AMP + CO2 + 2 H2O + IscS sulfur acceptor protein + NADP+ + Diphosphate  (cytosol)
   Genes: ECs3396 and ECs4915 and ECs4913 and ECs0477 and ECs5575
   MetaNetX MNXR104861

47. Thiamine-phosphate diphosphorylase (TMPPP), EC 2.5.1.3
   2-Methyl-4-amino-5-hydroxymethylpyrimidine diphosphate + 4-Methyl-5-(2-phosphoethyl)-thiazole + H+ → Diphosphate + Thiamin monophosphate  (cytosol)
   Genes: ECs4916
   Rhea 22328, 22329; KEGG R03223; MetaNetX MNXR104908

48. Thiamine-phosphate kinase (TMPK), EC 2.7.4.16
   ATP + Thiamin monophosphate → ADP + Thiamine diphosphate  (cytosol)
   Genes: ECs0470
   Rhea 15913, 15916; KEGG R00617; MetaNetX MNXR104907

49. Thiamin pyrophosphatase (TDP), EC 3.6.1.-, 3.6.1.15
   H2O + Thiamine diphosphate → H+ + Phosphate + Thiamin monophosphate  (cytosol)
   Genes: ECs1606
   Rhea 27998, 28000; KEGG R00615; MetaNetX MNXR104756

50. ThDP adenylyl transferase (ThDPAT), EC 2.7.7
   ADP + H+ + Thiamine diphosphate → Adenosine thiamine triphosphate + Phosphate  (cytosol)
   Rhea 35246, 35244; MetaNetX MNXR105006

51. ISC Cysteine desulfuration (ICYSDS)
   L-Cysteine + IscS sulfur acceptor protein → L-Alanine + IscS with bound sulfur  (cytosol)
   Genes: ECs3396
   MetaNetX MNXR100790

52. 8-amino-7-oxononanoate synthase (AOXSr2), EC 2.3.1.47
   L-Alanine + Pimeloyl-[acyl-carrier protein] → 8-Amino-7-oxononanoate + Acyl carrier protein + CO2  (cytosol)
   Genes: ECs0854
   KEGG R10124; MetaNetX MNXR95855

53. Adenosylmethionine-8-amino-7-oxononanoate transaminase (AMAOTr), EC 2.6.1.62
   8-Amino-7-oxononanoate + S-Adenosyl-L-methionine ⇌ S-Adenosyl-4-methylthio-2-oxobutanoate + 7,8-Diaminononanoate  (cytosol)
   Genes: ECs0852
   Rhea 16863, 16861; KEGG R03231; MetaNetX MNXR95806

54. Dethiobiotin synthase (DBTS), EC 6.3.3.3
   ATP + CO2 + 7,8-Diaminononanoate → ADP + Dethiobiotin + 3 H+ + Phosphate  (cytosol)
   Genes: ECs0856
   Rhea 15807, 15808; KEGG R03182; MetaNetX MNXR97180

55. Biotin synthase (BTS5)
   [2Fe-2S] iron-sulfur cluster + S-Adenosyl-L-methionine + Dethiobiotin → [2Fe-1S] desulfurated iron-sulfur cluster + Biotin + 5'-Deoxyadenosine + H+ + L-Methionine  (cytosol)
   Genes: ECs0853
   MetaNetX MNXR96344

56. ISC [2Fe-2S] regeneration (I2FE2SR)
   [2Fe-1S] desulfurated iron-sulfur cluster + IscS with bound sulfur + IscU scaffold protein → 4 H+ + IscS sulfur acceptor protein + IscU with bound [2Fe-2S] cluster  (cytosol)
   Genes: ECs3396 and ECs3395
   MetaNetX MNXR100766

57. ISC [2Fe-2S] Synthesis II (I2FE2SS2)
   FADH2 + 2 Fe2+ + 2 IscS with bound sulfur + IscU with bound [2Fe-2S] cluster → FAD + 6 H+ + 2 IscS sulfur acceptor protein + IscU with two bound [2Fe-2S] clusters  (cytosol)
   Genes: ECs4738 and ECs3396 and ECs3395
   MetaNetX MNXR100768

58. ISC [4Fe-4S] Reduction (I4FE4SR)
   FADH2 + 2 H+ + IscU with two bound [2Fe-2S] clusters → FAD + IscU with bound [4Fe-4S] cluster  (cytosol)
   Genes: ECs3395
   MetaNetX MNXR100770

59. ISC [4Fe-4S] Transfer (I4FE4ST)
   4 H+ + IscU with bound [4Fe-4S] cluster → [4Fe-4S] iron-sulfur cluster + IscU scaffold protein  (cytosol)
   Genes: ECs3394 and ECs3395
   MetaNetX MNXR100771

60. Iron-sulfur cluster damage (peroxide, spontaneous) (FESD1s)
   2 [4Fe-4S] iron-sulfur cluster + Hydrogen peroxide + 2 H+ → 2 [3Fe-4S] damaged iron-sulfur cluster + 2 Iron (Fe3+) + 2 H2O  (cytosol)
   Genes: none (spontaneous)
   MetaNetX MNXR99585

61. Iron-sulfur cluster repair (FESR)
   [3Fe-4S] damaged iron-sulfur cluster + Fe2+ → [4Fe-4S] iron-sulfur cluster  (cytosol)
   Genes: ECs5187
   MetaNetX MNXR99587

62. Iron-sulfur cluster damage (nitrous oxide, spontaneous) (FESD2s)
   2 [4Fe-4S] iron-sulfur cluster + 2 H+ + 2 Nitric oxide → 2 [3Fe-4S] damaged iron-sulfur cluster + 2 Iron (Fe3+) + H2O + Nitrous oxide  (cytosol)
   Genes: none (spontaneous)
   MetaNetX MNXR99586

63. Fe(III) reduction (FE3Ri)
   FADH2 + 2 Iron (Fe3+) → FAD + 2 Fe2+ + 2 H+  (cytosol)
   Genes: ECs4772
   Rhea 30155, 30157; MetaNetX MNXR99524

64. Ferrochelatase (FCLT), EC 4.99.1.1
   Fe2+ + Protoporphyrin → 2 H+ + Protoheme  (cytosol)
   Genes: ECs0528
   Rhea 22585, 22586; KEGG R00310; MetaNetX MNXR99471

65. ISC [2Fe-2S] Synthesis (I2FE2SS)
   FADH2 + 2 Fe2+ + 2 IscS with bound sulfur + IscU scaffold protein → FAD + 6 H+ + 2 IscS sulfur acceptor protein + IscU with bound [2Fe-2S] cluster  (cytosol)
   Genes: ECs4738 and ECs3396 and ECs3395
   MetaNetX MNXR100767

66. ISC [2Fe-2S] Transfer (I2FE2ST)
   4 H+ + IscU with bound [2Fe-2S] cluster → [2Fe-2S] iron-sulfur cluster + IscU scaffold protein  (cytosol)
   Genes: ECs3394 and ECs3395
   MetaNetX MNXR100769

67. SUF [2Fe-2S] Synthesis (S2FE2SS)
   ATP + FADH2 + 2 Fe2+ + H2O + SufBCD scaffold complex + 2 SufSE with bound sulfur → ADP + FAD + 7 H+ + Phosphate + SufBCD with bound [2Fe-2S] cluster + 2 SufSE sulfur acceptor complex  (cytosol)
   Genes: ECs4738 and ECs2390 and ECs2389 and ECs2388 and ECs2386 and ECs2387
   MetaNetX MNXR104150

68. SUF [2Fe-2S] Synthesis II (S2FE2SS2)
   ATP + FADH2 + 2 Fe2+ + H2O + SufBCD with bound [2Fe-2S] cluster + 2 SufSE with bound sulfur → ADP + FAD + 7 H+ + Phosphate + SufBCD with two bound [2Fe-2S] clusters + 2 SufSE sulfur acceptor complex  (cytosol)
   Genes: ECs4738 and ECs2390 and ECs2389 and ECs2388 and ECs2386 and ECs2387
   MetaNetX MNXR104151

69. SUF [4Fe-4S] Reduction (S4FE4SR)
   FADH2 + 2 H+ + SufBCD with two bound [2Fe-2S] clusters → FAD + SufBCD with bound [4Fe-4S] cluster  (cytosol)
   Genes: ECs2390 and ECs2389 and ECs2388
   MetaNetX MNXR104171

70. SUF [4Fe-4S] Transfer (S4FE4ST)
   4 H+ + SufBCD with bound [4Fe-4S] cluster → [4Fe-4S] iron-sulfur cluster + SufBCD scaffold complex  (cytosol)
   Genes: ECs2391 and ECs2390 and ECs2389 and ECs2388
   MetaNetX MNXR104172

71. Lipoate synthase (LIPOS)
   [4Fe-4S] iron-sulfur cluster + 2 S-Adenosyl-L-methionine + H+ + NAD+ + Octanoate (protein bound) → [2Fe-2S] iron-sulfur cluster + 2 5'-Deoxyadenosine + 2 Fe2+ + Lipoate (protein bound) + 2 L-Methionine + NADH  (cytosol)
   Genes: ECs0666
   MetaNetX MNXR101090

72. 5'-deoxyadenosine nuclosidase (5DOAN)
   5'-Deoxyadenosine + H2O → 5'-deoxyribose + Adenine  (cytosol)
   Genes: ECs0163
   Rhea 29862, 29860; MetaNetX MNXR95069

73. Sirohydrochlorin ferrochelatase (SHCHF), EC 4.99.1.4
   Fe2+ + Sirohydrochlorin → 3 H+ + Siroheme  (cytosol)
   Genes: ECs4219
   Rhea 24360, 24361; KEGG R02864; MetaNetX MNXR104375

74. SUF [2Fe-2S] regeneration (S2FE2SR)
   [2Fe-1S] desulfurated iron-sulfur cluster + ATP + H2O + SufBCD scaffold complex + SufSE with bound sulfur → ADP + 5 H+ + Phosphate + SufBCD with bound [2Fe-2S] cluster + SufSE sulfur acceptor complex  (cytosol)
   Genes: ECs2390 and ECs2389 and ECs2388 and ECs2386 and ECs2387
   MetaNetX MNXR104149

75. SUF [2Fe-2S] Transfer (S2FE2ST)
   4 H+ + SufBCD with bound [2Fe-2S] cluster → [2Fe-2S] iron-sulfur cluster + SufBCD scaffold complex  (cytosol)
   Genes: ECs2391 and ECs2390 and ECs2389 and ECs2388
   MetaNetX MNXR104152

76. SUF Cysteine desulfuration (SCYSDS)
   L-Cysteine + SufSE sulfur acceptor complex → L-Alanine + SufSE with bound sulfur  (cytosol)
   Genes: ECs2386 and ECs2387
   MetaNetX MNXR104298

77. MoaD sulfuration (nadh, assumed) (MOADSUx)
   IscS with bound sulfur + MoaD Protein with bound AMP + NADH → AMP + IscS sulfur acceptor protein + MoaD Protein with thiocarboxylate + NAD+  (cytosol)
   Genes: ECs3396 and ECs0862
   MetaNetX MNXR101682

78. Molybdopterin synthase (MPTS)
   Cyclic pyranopterin monophosphate + Copper + 2 MoaD Protein with thiocarboxylate → 5 H+ + 2 MoaD Protein with carboxylate + Molybdopterin  (cytosol)
   Genes: ECs0862 and ECs0863
   MetaNetX MNXR143253

79. Molybdopterin synthase sulfurylase (MPTSS)
   ATP + H+ + MoaD Protein with carboxylate → MoaD Protein with bound AMP + Diphosphate  (cytosol)
   Genes: ECs0904
   MetaNetX MNXR101736

80. Molybdopterin adenylyltransferase (MPTAT), EC 2.7.7.75
   ATP + H+ + Molybdopterin → Adenylated molybdopterin + Diphosphate  (cytosol)
   Genes: ECs0009
   Rhea 31333, 31334; KEGG R09726; MetaNetX MNXR101730

81. Bis-molybdenum cofactor synthase (BMOCOS)
   Molybdenum cofactor + Adenylated molybdopterin → AMP + Bis-molybdenum cofactor + Copper  (cytosol)
   Genes: ECs0905
   MetaNetX MNXR138144

82. Bis-molybdopterin guanine dinucleotide synthase (single GDP) (BMOGDS1)
   Bis-molybdenum cofactor + GTP + H+ → Bis-molybdopterin mono-guanine dinucleotide + Diphosphate  (cytosol)
   Genes: ECs4780 or (ECs4780 and ECs4779)
   MetaNetX MNXR96315

83. Bis-molybdopterin guanine dinucleotide synthase (BMOGDS2)
   Bis-molybdopterin mono-guanine dinucleotide + GTP + H+ → Bis-molybdopterin guanine dinucleotide + Diphosphate  (cytosol)
   Genes: ECs4780 or (ECs4780 and ECs4779)
   MetaNetX MNXR96316

84. Tungsten bispterin cofactor synthase (BWCOS)
   Adenylated molybdopterin + Tungsten binding cofactor → AMP + Tungsten bispterin cofactor + Copper  (cytosol)
   Genes: ECs0905
   MetaNetX MNXR138151

85. Tungsten bispterin guanine dinucleotide synthase (single GDP) (BWCOGDS1)
   Tungsten bispterin cofactor + GTP + H+ → Tungsten bispterin cofactor mono-guanine dinucleotide + Diphosphate  (cytosol)
   Genes: ECs4780 or (ECs4780 and ECs4779)
   MetaNetX MNXR96356

86. Tungsten bispterin guanine dinucleotide synthase (BWCOGDS2)
   Tungsten bispterin cofactor mono-guanine dinucleotide + GTP + H+ → Tungsten bispterin cofactor guanine dinucleotide + Diphosphate  (cytosol)
   Genes: ECs4780 or (ECs4780 and ECs4779)
   MetaNetX MNXR96357

87. Molybdenum cofactor synthase (MOCOS)
   2 H+ + Molybdate + Adenylated molybdopterin → AMP + Copper + H2O + Molybdenum cofactor  (cytosol)
   Genes: ECs0905
   MetaNetX MNXR138626

88. Molybdopterin guanine dinucleotide synthase (MOGDS)
   GTP + H+ + Molybdenum cofactor → Molybdopterin guanine dinucleotide + Diphosphate  (cytosol)
   Genes: ECs4780 or (ECs4780 and ECs4779)
   MetaNetX MNXR138629

89. Molybdopterin cytidine dinucleotide synthase (MOCDS)
   CTP + H+ + Molybdenum cofactor → Molybdopterin cytosine dinucleotide + Diphosphate  (cytosol)
   Genes: ECs3750
   MetaNetX MNXR138625

90. Tungsten pterin cofactor synthase (WCOS)
   2 H+ + Adenylated molybdopterin + Tungstate → AMP + Copper + H2O + Tungsten binding cofactor  (cytosol)
   Genes: ECs0905
   MetaNetX MNXR138920

91. Thiazole phosphate synthesis (THZPSN)
   ATP + L-Cysteine + 1-deoxy-D-xylulose 5-phosphate + L-Tyrosine → 4-Hydroxy-benzyl alcohol + 4-Methyl-5-(2-phosphoethyl)-thiazole + L-Alanine + AMP + CO2 + H2O + H+ + Diphosphate  (cytosol)
   Genes: ECs3396 and ECs4915 and (ECs4913 and ECs4914) and ECs0477 and ECs5575
   MetaNetX MNXR104858

92. Gamma-glutamylcysteine synthetase (GLUCYS), EC 6.3.2.2
   ATP + L-Cysteine + L-Glutamate → ADP + Gamma-L-Glutamyl-L-cysteine + H+ + Phosphate  (cytosol)
   Genes: ECs3550
   Rhea 13285, 13287; KEGG R00894; MetaNetX MNXR100074

93. Glutathione synthetase (GTHS), EC 6.3.2.3
   ATP + Gamma-L-Glutamyl-L-cysteine + Glycine → ADP + Reduced glutathione + H+ + Phosphate  (cytosol)
   Genes: ECs3823
   Rhea 13558, 13557; KEGG R00497; MetaNetX MNXR100450

94. Glutathione oxidoreductase (GTHOr), EC 1.8.1.7
   Oxidized glutathione + H+ + NADPH ⇌ 2 Reduced glutathione + NADP+  (cytosol)
   Genes: ECs4372
   Rhea 11740, 11743; KEGG R00115; MetaNetX MNXR100098

95. Formaldehyde glutathione ligase (spontaneous) (FALGTHLs), EC 4.4.1.22
   Formaldehyde + Reduced glutathione ⇌ Hydroxymethylglutathione  (cytosol)
   Genes: none (spontaneous)
   Rhea 22488, 22490; KEGG R06982; MetaNetX MNXR99239

96. Formaldehyde dehydrogenase (FALDH2), EC 1.1.1.284
   Hydroxymethylglutathione + NAD+ ⇌ S-Formylglutathione + H+ + NADH  (cytosol)
   Genes: ECs0411
   Rhea 19985, 19987; KEGG R06983; MetaNetX MNXR99237

97. S-Formylglutathione hydralase (SFGTHi), EC 3.1.2.12
   S-Formylglutathione + H2O → Formate + Reduced glutathione + H+  (cytosol)
   Genes: ECs3046 or ECs0410
   Rhea 14963, 14964; KEGG R00527; MetaNetX MNXR104357

98. Glutamyl-tRNA synthetase (GLUTRS), EC 6.1.1.17, 6.1.1.24
   ATP + L-Glutamate + TRNA (Glu) → AMP + L-Glutamyl-tRNA(Glu) + Diphosphate  (cytosol)
   Genes: ECs3278
   KEGG R05578; MetaNetX MNXR100295

99. Glutamyl-tRNA reductase (GLUTRR), EC 1.2.1.70
   L-Glutamyl-tRNA(Glu) + H+ + NADPH → L-Glutamate 1-semialdehyde + NADP+ + TRNA (Glu)  (cytosol)
   Genes: ECs1715
   KEGG R04109; MetaNetX MNXR100294

100. Glutamate-1-semialdehyde aminotransferase (G1SAT), EC 5.4.3.8
   L-Glutamate 1-semialdehyde ⇌ 5-Amino-4-oxopentanoate  (cytosol)
   Genes: ECs0158
   Rhea 14265, 14267; KEGG R02272; MetaNetX MNXR99850

101. Porphobilinogen synthase (PPBNGS), EC 4.2.1.24
   2 5-Amino-4-oxopentanoate → 2 H2O + H+ + Porphobilinogen  (cytosol)
   Genes: ECs0423
   Rhea 24064, 24066; KEGG R00036; MetaNetX MNXR103095

102. Hydroxymethylbilane synthase (HMBS), EC 2.5.1.61, 4.3.1.8
   H2O + 4 Porphobilinogen → Hydroxymethylbilane + 4 Ammonium  (cytosol)
   Genes: ECs4735
   Rhea 13187, 13186; KEGG R00084; MetaNetX MNXR100658

103. Uroporphyrinogen-III synthase (UPP3S), EC 4.2.1.75
   Hydroxymethylbilane → H2O + Uroporphyrinogen III  (cytosol)
   Genes: ECs4734
   Rhea 18966, 18968; KEGG R03165; MetaNetX MNXR105139

104. Uroporphyrinogen methyltransferase (UPP3MT), EC 2.1.1.107
   2 S-Adenosyl-L-methionine + Uroporphyrinogen III → 2 S-Adenosyl-L-homocysteine + Dihydrosirohydrochlorin + H+  (cytosol)
   Genes: ECs4733 or ECs4219
   Rhea 32462, 32461; KEGG R03194; MetaNetX MNXR105137

105. Sirohydrochlorin dehydrogenase (NAD) (SHCHD2), EC 1.3.1.76
   Dihydrosirohydrochlorin + NAD+ → H+ + NADH + Sirohydrochlorin  (cytosol)
   Genes: ECs4219
   Rhea 15613, 15614; KEGG R03947; MetaNetX MNXR104373

106. Sirohydrochlorin cobaltochelatase (DSCLCOCH), EC 4.99.1.3
   Co2+ + Dihydrosirohydrochlorin → Cobalt-precorrin-2 + 2 H+  (cytosol)
   Genes: ECs4219
   Rhea 26269, 26270; MetaNetX MNXR97796

107. Uroporphyrinogen decarboxylase (uroporphyrinogen III) (UPPDC1), EC 4.1.1.37
   4 H+ + Uroporphyrinogen III → 4 CO2 + Coproporphyrinogen III  (cytosol)
   Genes: ECs4920
   Rhea 19868, 19865; KEGG R03197; MetaNetX MNXR105140

108. Coproporphyrinogen oxidase (O2 required) (CPPPGO), EC 1.3.3.3
   Coproporphyrinogen III + 2 H+ + O2 → 2 CO2 + 2 H2O + Protoporphyrinogen IX  (cytosol)
   Genes: ECs3307
   Rhea 18257, 18258; KEGG R03220; MetaNetX MNXR96880

109. Protoporphyrinogen oxidase (aerobic) (PPPGO), EC 1.3.3.4
   1.5 O2 + Protoporphyrinogen IX → 3 H2O + Protoporphyrin  (cytosol)
   Genes: ECs4778
   MetaNetX MNXR103128

110. Protoporphyrinogen oxidase (anaerobic) (PPPGO3), EC 1.3.3.4
   3 Fumarate + Protoporphyrinogen IX → Protoporphyrin + 3 Succinate  (cytosol)
   Genes: ECs4778
   MetaNetX MNXR103130

111. Oxygen Independent coproporphyrinogen-III oxidase (CPPPGO2), EC 1.3.98.3, 1.3.99.22
   2 S-Adenosyl-L-methionine + Coproporphyrinogen III → 2 CO2 + 2 5'-Deoxyadenosine + 2 L-Methionine + Protoporphyrinogen IX  (cytosol)
   Genes: ECs4789
   Rhea 15425, 15427; KEGG R06895; MetaNetX MNXR96881